MNXR202846: reaction in the MetaNetX namespace

Reaction: CO2 + CMP-5'-(3-aminopropyl)phosphonate = CMP-5'-(3-amino-3-carboxypropyl)phosphonate + H(+)
Mass and charge balanced.

The same reaction in each source database:
- Rhea 78487: CMP-5'-(3-amino-3-carboxypropyl)phosphonate + H(+) = CMP-5'-(3-aminopropyl)phosphonate + CO2
